Organism: Micrococcus luteus (strain ATCC 4698 / DSM 20030 / JCM 1464 / CCM 169 / CCUG 5858 / IAM 1056 / NBRC 3333 / NCIMB 9278 / NCTC 2665 / VKM Ac-2230) (Micrococcus lysodeikticus)

Sub-pathway: D-glyceraldehyde 3-phosphate and acetaldehyde from 2-deoxy-alpha-D-ribose 1-phosphate
Step 2 of 2: Deoxyribose-phosphate aldolase, gene deoC (Mlut_05590), UniProt C5C9E5, EC 4.1.2.4
  2-deoxy-D-ribose 5-phosphate = D-glyceraldehyde 3-phosphate + acetaldehyde [RHEA:12821]
  Location: Cytoplasm
  Function: Catalyzes a reversible aldol reaction between acetaldehyde and D-glyceraldehyde 3-phosphate to generate 2-deoxy-D-ribose 5-phosphate.
  Evidence for the pathway: by sequence model

Pathway: 2-deoxy-D-ribose 1-phosphate degradation (carbohydrate degradation) in Micrococcus luteus (strain ATCC 4698 / DSM 20030 / JCM 1464 / CCM 169 / CCUG 5858 / IAM 1056 / NBRC 3333 / NCIMB 9278 / NCTC 2665 / VKM Ac-2230) (Micrococcus lysodeikticus).
